Organism: Bos taurus
Type: enzyme
EC: 5.3.3.2
General function: Lipid transport and metabolism
Specific function: Catalyzes the 1,3-allylic rearrangement of the homoallylic substrate isopentenyl (IPP) to its highly electrophilic allylic isomer, dimethylallyl diphosphate (DMAPP).

Reactions
Isopentenyl pyrophosphate <=> Dimethylallylpyrophosphate

Associated metabolites
Magnesium; Dimethylallylpyrophosphate; Isopentenyl pyrophosphate

Pathways
Dimethylallyl diphosphate biosynthesis; Dimethylallyl diphosphate from isopentenyl diphosphate: step 1/1; Isoprenoid biosynthesis; Steroid Biosynthesis (SMP0087233)

Protein: Isopentenyl-diphosphate Delta-isomerase 1 (gene IDI1, UniProt Q1LZ95, BMDBP00451)